TENM2-AS1 (Homo sapiens): relations recorded in Comparative Toxicogenomics Database

TENM2-AS1 is affected by leflunomide [PMID 28988120]; sodium arsenite [PMID 29301061]; triclosan [PMID 30510588].